MPP2
Mus musculus, MetaMarkers

Tissue: bone marrow

Top markers by recurrence across datasets (200):
Slc48a1, Nucb1, Hk1, Gata2, Uba1, Trrap, Ankrd10, Btk, Clint1, Snx1, Gse1, Luc7l2, Hdlbp, Slc3a2, Cenpa, Cks1b, Apoe, Nckap1l, Ube2g2, Sdha, G3bp2, Adipor2, Rheb, Nfyb, Hmgb3,
Csrp1, Ccnl1, Cxxc1, Pitpnc1, Dnajc3, Eif3d, Krcc1, Suz12, Hadhb, Nudt3, Tacc3, Orc6, Gmpr, Got1, Blm, Ergic1, Ncbp1, Sec23b, Drg1, Sdad1, Ctbp1, Zranb2, Trappc3, Mrpl42, Pdcd4,
Mcfd2, Anapc2, Mrpl9, Tomm40, Kti12, Mrto4, Eid1, Bin1, Sec61a1, Mrps5, Tprg1l, Ube2e3, Prdx3, Becn1, Ruvbl2, Gnl2, Skp1, Atf4, Pola1, Stag1, Psmc1, Nutf2, Mesd, Umps, Bcl11a,
Chic2, Mrpl40, Pcnt, Dcaf7, Ubfd1, Rnf5, Mrpl44, Thoc3, Sptlc2, Psmc4, Atf2, Isyna1, Lgals9, Atox1, Prkcsh, Sp3, Fkbp4, Trnau1ap, H1f10, Ppm1g, Drap1, Ncapd3, Rfk, Hspa9, Maco1,
Rwdd1, Noc4l, Spop, Cd84, Gna13, Rnf126, Bri3, Ecd, Mettl14, Agap3, Ubxn4, Ssr3, Gemin5, Ddb1, Pelp1, Wdr12, Smim30, Dock2, Gabpb1, Seh1l, Lsm14a, Plaa, BC005537, Arhgap30, Blmh,
Casp2, Gorasp2, Sumo3, Ctla2a, Fkbp5, Epn1, Zfp148, Slc14a1, Hnrnpa0, Csnk1d, Dohh, Cnot6l, Nfs1, Ndrg1, Exoc2, Hyou1, Mta1, Coasy, Zfp277, Tcea1, Jpt1, Copz1, Mfap3, Snrnp48, Serf1,
Pes1, Atp6v1b2, Exosc5, Gcsh, Pdcl, Gart, Fip1l1, Ctse, Spns2, Strn4, Denr, Iws1, Chchd1, Rraga, Atp6v0e, Iqgap2, Fastkd3, Eaf1, Akr1e1, Plaat3, Srsf5, Furin, Sh3gl1, Garnl3, Ppp1r11,
Bckdk, Cdc27, Grb2, Ppp1r15b, Cyb5r4, Atp2a3, Mapk1ip1l, Ptpre, Pank2, Ola1, Bpnt2, Tfrc, Cnot3, Ptbp1, Brd4, Tent5a, Trdmt1, Eef1e1, Nsmce4a, Stra13, Gatad2a, Eif4a2, Phf3, Tmem19, Sun2
